PDE6B-AS1 (Homo sapiens): relations recorded in Comparative Toxicogenomics Database

PDE6B-AS1 is affected by acrylamide [PMID 32763439]; silicon dioxide [PMID 34973136].